PD 173074
Rattus norvegicus, Comparative Toxicogenomics Database, MeSH C115711

Interactions in context:
- PD 173074 inhibits the reaction [Docosahexaenoic Acids results in increased expression of GDNF mRNA] (PMID 28797567)
- PD 173074 inhibits the reaction [Docosahexaenoic Acids results in increased secretion of GDNF protein] (PMID 28797567)
- PD 173074 inhibits the reaction [Docosahexaenoic Acids results in increased phosphorylation of MAPK1 protein] (PMID 28797567)
- PD 173074 inhibits the reaction [Docosahexaenoic Acids results in increased phosphorylation of MAPK3 protein] (PMID 28797567)

Effects on cell and tissue processes:
- PD 173074 inhibits the reaction [FGF2 protein results in increased cell population proliferation], in Neuroglia, Cell Line, Tumor (PMID 39341487)
